Relations of Homo sapiens HYCC1 in Comparative Toxicogenomics Database, through Pathway Commons
This database curates links between chemicals and genes. Its gene-to-gene pairs are inferred by rule, often only because both genes are linked to the same chemical, so the cited papers may not show a direct effect.

HYCC1 has its expression controlled by INS [PMID 28628672]; NOG [PMID 27188386]; PPARA [PMID 19710929].
HYCC1 is affected by 3-isobutyl-1-methyl-7H-xanthine [PMID 28628672]; CGP 52608 [PMID 28238834]; FR900359 [PMID 37730182]; bisphenol A [PMID 28628672]; butanal [PMID 26079696]; cadmium atom [PMID 35301059]; caffeine [PMID 35688186]; calcitriol [PMID 16002434]; copper(II) sulfate [PMID 19549813]; dexamethasone [PMID 28628672]; dicrotophos [PMID 28302478]; dorsomorphin [PMID 27188386]; folic acid [PMID 17320366]; fulvestrant [PMID 31601247]; gallic acid [PMID 34408198]; geldanamycin [PMID 26705709]; indometacin [PMID 28628672]; ketoconazole [PMID 36621641]; lead(0) [PMID 28903495]; p-chloromercuribenzoic acid [PMID 26272509, 27188386]; paracetamol [PMID 22230336, 33387578]; perfluorooctane-1-sulfonic acid [PMID 27153767, 37528559]; pirinixic acid [PMID 19710929]; propanal [PMID 26079696]; protein kinase inhibitor [PMID 28003376].
HYCC1 is affected by silicon dioxide [PMID 25895662]; trichostatin A [PMID 28542535]; urethane [PMID 28818685]; valproic acid [PMID 19101580, 19136453, 20546886, 21427059, 23179753, 28001369].
HYCC1 is in a complex with RORA.